Text mining of the figure suggests these Homo sapiens genes: WNK1, CAT, CCND1, GSK3B

Caption: Displayed is a synthetic myocyte with a resting membrane potential between −60 to −75 mV. In synthetic myocytes, ClC-2, 3, and 5 are predominantly expressed. TMEM16A channels, which are expected to support contractility of quiescent myocytes is downregulated in synthetic myocytes. Conflicting data exists regarding TMEM16A, and as such its role in synthetic myocytes remains unclear. ClC-3 and ClC-5 were proposed to localize to the plasma membrane and endolysosomes, which makes understanding their mechanisms of action challenging. ClC channels and transporters were associated with fibroproliferative signaling through various signaling pathways. It was proposed that ClC-5 directly regulates WNK1. The hyperpolarization-activated ClC-2 channels seem to regulate WNT/β-catenin, and ClC-3 regulates AKT, GSK3β, Cyclin D1 and E. Whether these functions are mediated by changes in cell volume (e.g. during myocyte proliferation) or changes in membrane potential that controls Ca2+ signaling through receptor-activated Ca2+ (ROC) channels are not clear. The function of the chloride channel CFTR was mainly reported in quiescent myocytes where it contributes to myocyte relaxation through hyperpolarization (influx of Cl− ions) and cellular uptake of sphingosine-1-phosphate (S1P), which curtails S1P pro-contractile signaling. Created using BioRender
Paper: The nonexcitable smooth muscle: Remodeling the smooth muscle ion transport toolkit in disease. Martin T. Johnson, et al. Physiol Rev. 2026 Jul 01;106(3). PMC13218283, F10
Pathway figure: Chloride channels and transporters in synthetic arterial myocytes
